Curated chemical-gene interactions, Comparative Toxicogenomics Database
Organism: Mus musculus

The compound results in decreased expression of mRNA:
- Il12a, Il12b, Il12rb1, Il12rb2, Il18 (PMID 12022442)

The compound results in increased expression of mRNA:
- Il10 (PMID 12022442)

The compound results in decreased phosphorylation of protein:
- Stat4 (PMID 12022442)

The compound results in increased phosphorylation of protein:
- Stat6 (PMID 12022442)

Compound: hachimijiogan (MeSH C054591)
